protein disulfide-isomerase (DsbC) (EC 5.3.4.1): catalytic mechanism

The disulphide bond isomerase DsbC from E. coli is able to break up incorrectly formed disulphide bonds by transferring electrons to reduce the bond. It displays homology to the thioredoxase family of enzymes.
Reference protein: Thiol:disulfide interchange protein DsbC, dsbC (P0AEG6) of Escherichia coli (strain K12)
Reaction: protein with two disulfide bridges (configuration A) (CHEBI:137058) => protein with two disulfide bridges (Configuration B) (CHEBI:137060)

Mechanism proposal 1 (rating 2 of 3): This is the second proposed mechanism for the repair of a misoxidized cysteine pair, where the enzyme acts as a reductase rather than as an isomerase. In common with the other mechanism there is nucleophillic attack from Cys 98, promoted by Asp 95 and Arg125, which breaks the disulphide bond of the substrate protein and forms an intermediate disulphide bond between Cys 98 and the substrate. A thiolate is formed on the other sulfur of the substrate. Nucleophilic attack from Cys 101 breaks the disulphide bond between the substrate and Cys 98 in a second SN2 reaction and a new disulphide bond is formed between the two enzyme cysteine residues. This leaves both the sulfur atoms of the substrate reduced.
Step 1. There is nucleophilic attack from Cys 98 to one of the sulfur atoms of the protein disulphide bond. The nucleophilicity of Cys 98 is increased by electrostatic interactions of the Asp and Arg residues. This results in an SN2 reaction, where a new disulphide bond is formed between Cys 98 and the substrate protein, leaving a thiolate group on the other sulfur of the old disulphide bond.
Step 2. There is a second SN2 reaction where Cys 101 attacks Cys 98 forming a disulphide bond between Cys 101 and Cys 98. This leaves both the sulfurs of the original disulphide bond reduced.
Chemical components: intermediate terminated, overall product formed, bimolecular nucleophilic substitution, native state of enzyme is not regenerated, overall reactant used, intermediate formation, proton transfer
References: Crystal structure of the periplasmic disulfide-bond isomerase DsbC from Salmonella enterica serovar Typhimurium and the mechanistic implications. (PMID:23726983); Mechanisms of oxidative protein folding in the bacterial cell envelope. (PMID:20367276)

Mechanism proposal 2 (rating 2 of 3): Asp 95 and Arg 125 increase the nucleophilicity of Cys 98 allowing it to attack the first of the disulphide bonds in a nucleophilic substitution reaction that results in an enzyme bound intermediate with a new thiolate. The newly formed thiolate attacks the second of the disulphide bonds in a nucleophilic substitution reaction that results in a new disulphide bond and a second thiolate. The second newly formed thiolate attacks the disulphide bond between the intermediate and the Cys 98 in a nucleophilic substitution reaction that results in the final new disulphide bond and regenerates Cys 98 in its native state. With complex substrates (i.e. those with more than 2 disulphide bonds) this enzyme uses both catalytic cysteines (Cys98 and Cys101). With simple substrates (i.e. those with only 2 disulphide bonds) this enzyme uses only Cys98. The reaction is shown only for the simple case.
Step 1. There is nucleophilic attack from Cys 98 to one of the sulfur atoms of the protein disulphide bond. The nucleophilicity of Cys 98 is increased by electrostatic interactions of the Asp and Arg residues. This results in an SN2 reaction, where a new disulphide bond is formed between Cys 98 and the substrate protein, leaving a thiolate group on the other sulfur of the old disulphide bond.
Step 2. The thiolate group of the substrate attacks a sulfur atom of the other disulphide bond in a second SN2 reaction forming a new disulphide bond and a new thiolate group within the substrate.
Step 3. The new thiolate group attacks the substrate sulfur, which has a disulphide bond with Cys 98, in a third SN2 reaction, this forms a a new disulphide bond within the substrate and regenerates Cys 98 in its native state.
Chemical components: intermediate terminated, overall product formed, bimolecular nucleophilic substitution, native state of enzyme regenerated, overall reactant used, intermediate formation, proton transfer, intramolecular nucleophilic substitution
References: Crystal structure of the protein disulfide bond isomerase, DsbC, from Escherichia coli. (PMID:10700276); Mechanisms of oxidative protein folding in the bacterial cell envelope. (PMID:20367276); Crystal structure of the periplasmic disulfide-bond isomerase DsbC from Salmonella enterica serovar Typhimurium and the mechanistic implications. (PMID:23726983)

Catalytic residues:
- Asp115 (Asp95 in PDB 1eej chain A, CATH 3.40.30.10): increase nucleophilicity, proton acceptor, proton donor
- Cys118 (Cys98 in PDB 1eej chain A, CATH 3.40.30.10): electrofuge, electrophile, nucleofuge, nucleophile, proton acceptor, proton donor
- Cys121 (Cys101 in PDB 1eej chain A, CATH 3.40.30.10): nucleophile, proton donor
- Arg145 (Arg125 in PDB 1eej chain A, CATH 3.40.30.10): increase nucleophilicity
